RHEA:61076: (-)-minovincinine + acetyl-CoA = (-)-echitovenine + CoA

Participants:
- (-)-minovincinine [(−)-minovincinine(1+)]: CHEBI:144373; formula C21H27N2O3, charge 1; SMILES COC(=O)C1=C2Nc3ccccc3[C@@]23CC[NH+]2CCC[C@@]([C@@H](C)O)(C1)[C@H]23
- acetyl-CoA [acetyl-CoA(4−)]: CHEBI:57288; formula C23H34N7O17P3S, charge -4; SMILES CC(=O)SCCNC(=O)CCNC(=O)[C@H](O)C(C)(C)COP(=O)([O-])OP(=O)([O-])OC[C@H]1O[C@@H](n2cnc3c(N)ncnc32)[C@H](O)[C@@H]1OP(=O)([O-])[O-]
- (-)-echitovenine [(−)-echitovenine(1+)]: CHEBI:144384; formula C23H29N2O4, charge 1; SMILES COC(=O)C1=C2Nc3ccccc3[C@@]23CC[NH+]2CCC[C@@]([C@@H](C)OC(C)=O)(C1)[C@H]23
- CoA [coenzyme A(4−)]: CHEBI:57287; formula C21H32N7O16P3S, charge -4; SMILES CC(C)(COP(=O)([O-])OP(=O)([O-])OC[C@H]1O[C@@H](n2cnc3c(N)ncnc32)[C@H](O)[C@@H]1OP(=O)([O-])[O-])[C@@H](O)C(=O)NCCC(=O)NCCS
Reaction SMILES (left to right): [H][C@]12[NH+]3CCC[C@@]1([C@@H](C)O)C/C(C(=O)OC)=C1/NC4=C(C=CC=C4)[C@@]12CC3.CC(=O)SCCNC(=O)CCNC(=O)[C@H](O)C(C)(C)COP(=O)([O-])OP(=O)([O-])OC[C@H]1O[C@@H](N2C=NC3=C2N=CN=C3N)[C@H](O)[C@@H]1OP(=O)([O-])[O-]>>[H][C@]12[NH+]3CCC[C@@]1([C@@H](C)OC(C)=O)C/C(C(=O)OC)=C1/NC4=C(C=CC=C4)[C@@]12CC3.CC(C)(COP(=O)([O-])OP(=O)([O-])OC[C@H]1O[C@@H](N2C=NC3=C2N=CN=C3N)[C@H](O)[C@@H]1OP(=O)([O-])[O-])[C@@H](O)C(=O)NCCC(=O)NCCS
Status: approved, chemically balanced.
Cross-references: KEGG R05870

Enzymes curated in Swiss-Prot (1 proteins, 1 organisms):
- Catharanthus roseus (Madagascar periwinkle) (Vinca rosea): TAT, Tabersonine-19-hydroxy-O-acetyltransferase (A0A2K8FQU5; experimental; PMID:29438577, PMID:31009114)

Literature: PMID:29438577, PMID:31009114
